Ortholog: SARS coronavirus non-structural protein 2
KEGG ortholog K25012
Symbol: nsp2

[Pathways]
Viral genome structure (map03230)
Virion - Coronavirus (map03262)
Coronavirus disease - COVID-19 (map05171)

[Functional classification]
KEGG Orthology (KO) > Brite Hierarchies > Viral protein families > Viral proteins
Viral proteins > +ssRNA viruses > Coronavirus

[References]
Yoshimoto FK. The Proteins of Severe Acute Respiratory Syndrome Coronavirus-2 (SARS CoV-2 or n-COV19), the Cause of COVID-19. Protein J 39:198-216 (2020) doi:10.1007/s10930-020-09901-4
